Magnetite Nanoparticles
Rattus norvegicus, Comparative Toxicogenomics Database, MeSH D058185

Effects on cell and tissue processes:
- [chitosan-tripolyphosphate co-treated with Magnetite Nanoparticles] inhibits the reaction [Doxorubicin results in increased positive regulation of release of cytochrome c from mitochondria], in Mitochondria, Liver (PMID 28642010)
